CO2-responsive elements in the Ptca1 and Ptca2 promoters and the putative CO2signalling pathway
Mechanisms of carbon dioxide acquisition and CO2 sensing in marine diatoms: a gateway to carbon metabolism. Yusuke Matsuda, et al. Philos Trans R Soc Lond B Biol Sci. 2017 Sep 5;372(1728):20160403. PMC5516112, Figure 3

The CO2-responsive elements in the Ptca1 and Ptca2 promoters and the putative CO2signalling pathway. (a) Structures of the core-regulatory region of the Ptca1 and the Ptca2 promoter. (b) A suggested model of the cAMP-mediated CO2signalling pathway based upon the mammalian cAMP signalling cascade. (Redrawn from Matsuda & Kroth []). This model describes the signalling route under high CO2 conditions. PDE, cAMP phosphodiesterase; PKA, protein kinase A; PKAC, C subunit of PKA; PP, protein phosphatase; CBP, CREB (cAMP binding protein) binding protein; DARPP, dopamine- and cAMP-regulated phosphoprotein. Parentheses indicate the number of candidate genes in the P. tricornutum genome. No functional analogue of DARPP has been identified so far.

Possible Homo sapiens genes, matched automatically to the figure's text: PDE7B, PDE3A, PDE3B, PRKACA, PDE4A, PDE2A, PDE10A, PDE4C, PDE8A, PDE4B, PDE1C, PDE8B, PDE4D, PDE11A, PDE1A, PRKACG, PDE7A, PRKAR1A, PRKACB, PDE6C, PDE6B, PPP1R1B, PDE9A, PDE1B, PRKAR2B, OPN1LW, MFAP1, PDE6A, PRKAR2A, PLXNA3, PRKAR1B
